Relations of Homo sapiens FERMT1 in Comparative Toxicogenomics Database, through Pathway Commons
Gene-to-gene relations here were derived automatically, often by joining two papers through a shared chemical. They need not mean that one gene acts on the other.

FERMT1 has its expression controlled by INS [PMID 28628672]; NOG [PMID 27188386]; TGFB1 [PMID 30165855].
FERMT1 is affected by 17beta-estradiol [PMID 17404688, 20660070, 30165855]; 3-isobutyl-1-methyl-7H-xanthine [PMID 28628672]; 5-aza-2'-deoxycytidine [PMID 23300844]; Aflatoxin B2 alpha [PMID 30157460]; Lactic Acid [PMID 30851411]; N(alpha)-methyl-L-tryptophan [PMID 31054353]; S-(1,2-dichlorovinyl)-L-cysteine [PMID 35811015]; Selenium [PMID 19244175]; Vitamin E [PMID 19244175]; acrolein [PMID 32699268, 32845096]; aflatoxin B1 [PMID 30157460]; all-trans-retinoic acid [PMID 21934132, 33167477]; alpha-pinene [PMID 32699268]; aristolochic acid A [PMID 33212167]; benzo[a]pyrene [PMID 21714911, 22316170, 27901495, 30157460, 34015484]; benzo[e]pyrene [PMID 30157460]; bis(2-ethylhexyl) phthalate [PMID 31163220]; bisphenol A [PMID 27685785, 32156529]; bisphenol F [PMID 28628672]; butanal [PMID 26079696]; caffeine [PMID 35688186]; chloropicrin [PMID 26352163]; cisplatin [PMID 23300844, 27392435]; cobalt dichloride [PMID 19376846]; copper(II) sulfate [PMID 19549813].
FERMT1 is affected by dexamethasone [PMID 28628672]; dicrotophos [PMID 28302478]; dioxygen [PMID 26516004]; dorsomorphin [PMID 27188386]; doxorubicin [PMID 29803840]; entinostat [PMID 26272509, 27188386]; fonofos [PMID 22847954]; indometacin [PMID 28628672]; lipopolysaccharide [PMID 35811015]; menadione [PMID 20044591]; methapyrilene [PMID 30157460]; methylmercury chloride [PMID 28001369]; methylmercury compound [PMID 22129749]; ozone [PMID 32699268, 32845096]; panobinostat [PMID 26272509, 27188386]; parathion [PMID 22847954]; pentanal [PMID 26079696]; phenylmercury acetate [PMID 26272509, 27188386]; potassium chromate [PMID 22714537]; progesterone [PMID 17404688, 20660070]; quercetin [PMID 21632981]; silicon dioxide [PMID 25351596, 25895662]; sunitinib [PMID 31533062]; temozolomide [PMID 31758290]; terbufos [PMID 22847954].
FERMT1 is affected by trichostatin A [PMID 24935251, 26272509, 27188386, 28542535]; urethane [PMID 28818685]; valproic acid [PMID 23179753, 24383497, 24935251, 26272509, 27188386]; volatile organic compound [PMID 32699268].